Organism: Helicobacter pylori (strain DSM 105292 / G27)

Sub-pathway: 7,8-dihydroneopterin triphosphate from GTP
Step 1 of 1: GTP cyclohydrolase 1, gene folE (HPG27_877), UniProt B5Z7T2, EC 3.5.4.16
  GTP + H2O = 7,8-dihydroneopterin 3'-triphosphate + formate + H(+) [RHEA:17473]
  Evidence for the pathway: by sequence model

Pathway: 7,8-dihydroneopterin triphosphate biosynthesis (cofactor biosynthesis) in Helicobacter pylori (strain DSM 105292 / G27).
